Regulated entity: 1D-myo-inositol 1,4,5-trisphosphate
Type: small molecule
Organism: Homo sapiens
Identifier: CHEBI:16595

Curated causal relations that act on it:
1. GPER1 (G protein-coupled estrogen receptor 1) up-regulates 1D-myo-inositol 1,4,5-trisphosphate (small molecule) (indirect).
  Evidence (PMID 19549922; Homo sapiens): Gpr30 also stimulates the pi3k pathway, elevating cellular pip3 levels, which is also predicted to activate nr5a receptors by direct binding of pip3 to the ligand binding domain .
2. PLCB1 (1-phosphatidylinositol 4,5-bisphosphate phosphodiesterase beta-1) up-regulates the quantity of 1D-myo-inositol 1,4,5-trisphosphate (small molecule) by chemical modification.
  Evidence (PMID 23880553; in vitro): Phospholipase C (PLC) enzymes convert phosphatidylinositol-4,5-bisphosphate into the second messengers diacylglycerol and inositol-1,4,5-triphosphate.
3. PLCD4 (1-phosphatidylinositol 4,5-bisphosphate phosphodiesterase delta-4) up-regulates 1D-myo-inositol 1,4,5-trisphosphate (small molecule) by chemical modification.
  Evidence (PMID 8395015; Homo sapiens): Hydrolysis of phosphatidylinositol 4,5-bisphosphate (pip2) by phosphatidylinositol-specific phospholipase c (pi-plc) generates two second messengers, inositol 1,4,5-trisphosphate and 1,2-diacylglycerol.
  Evidence (PMID 9125218; Homo sapiens): A key pathway is the hydrolysis of PIP2 . This is mediated by PLC, and yields the two second messengers 1,4,5-IP3 and DAG
4. PLCG1 (1-phosphatidylinositol 4,5-bisphosphate phosphodiesterase gamma-1) up-regulates 1D-myo-inositol 1,4,5-trisphosphate (small molecule) by chemical modification.
  Evidence (PMID 21918248; Homo sapiens): Phospholypase c is an enzyme which catalyzes the hydrolysis of phosphatidylinositol-4,5-biphosphate (p(4,5)p(2)) into second messangers inositol-1,4,5-triphosphate (ins(1,4,5)p3) and dag.
5. PLCG2 (1-phosphatidylinositol 4,5-bisphosphate phosphodiesterase gamma-2) up-regulates the quantity of 1D-myo-inositol 1,4,5-trisphosphate (small molecule) by chemical modification.
  Evidence (PMID 23000145; Homo sapiens): Upon stimulation with various immune receptors, PLCγ2 cleaves the membrane-bound phospholipid phosphatidyl inositol-4, 5-biphosphate (PIP2) into the second messenger molecules inositol-1,4,5-trisphosphate (IP3) and diacylglycerol (DAG).
6. 1-phosphatidyl-1D-myo-inositol 4,5-bisphosphate (small molecule) up-regulates the quantity of 1D-myo-inositol 1,4,5-trisphosphate (small molecule) as its precursor.
  Evidence (PMID 23000145; Homo sapiens): Upon stimulation with various immune receptors, PLCγ2 cleaves the membrane-bound phospholipid phosphatidyl inositol-4, 5-biphosphate (PIP2) into the second messenger molecules inositol-1,4,5-trisphosphate (IP3) and diacylglycerol (DAG).